Caption: PI3K/AKT signaling pathway identified using ingenuity variant analysis (IVA). Blue represents loss of function, orange represents gain of function, grey inferred normal, and entities outlined in red are potential drug targets.
Paper: Targeted next generation sequencing identifies somatic mutations in a cohort of Egyptian breast cancer patients. Auhood Nassar, et al. J Adv Res. 2020 Jul;24:149-157. PMC7167517, F3b
Pathway figure: PI3K/AKT signaling pathway identified using ingenuity variant analysis (IVA)
